Complex: CRL4-DCAF7 E3 ubiquitin ligase complex, CUL4A variant
Organism: Homo sapiens
Complex Portal accession: CPX-2785
Assembly: Heterotetramer

E3 ubiquitin ligase which catalyzes the transfer of ubiquitin from an E2 enzyme to a substrate bound to a substrate receptor DCAF7.

Properties: The cullin protein (CUL4A/B) acts as an assembly factor that provides a scaffold for assembly of a RING box-domain protein (RBX1), the adaptor protein (DDB1) and a substrate receptor known as a DCAFs (DDB1 and Cullin4-Associated Factor) recruited by DDB1 which in turn recognize specific substrate proteins for ubiquitination. DDB1 uses one of its three beta-propeller domains to anchor to the N-terminal region of CUL4 whilst the other two form an interwoven double-propeller U-shaped fold which provide a binding surface for DCAF proteins.

Gene Ontology: Cul4A-RING E3 ubiquitin ligase complex (GO:0031464); ubiquitin binding (GO:0043130); ubiquitin protein ligase activity (GO:0061630)

Components:
- DCAF7 (DDB1- and CUL4-associated factor 7, UniProt P61962), 1 copy
- RBX1 (E3 ubiquitin-protein ligase RBX1, UniProt P62877), 1 copy
- CUL4A (Cullin-4A, UniProt Q13619), 1 copy
- DDB1 (DNA damage-binding protein 1, UniProt Q16531), 1 copy

EC: 2.3.2.27
Reactome: R-HSA-976149
Evidence: biological system reconstruction evidence based on inference from background scientific knowledge used in manual assertion (ECO:0005547)
References: PMID 16949367